Pathway figure: NAD+ steady-state concentrations
Paper: Flow Cytometry Analysis of Free Intracellular NAD+ Using a Targeted Biosensor. Jared M. Eller, et al. Curr Protoc Cytom. ;88(1):e54-e54. PMC6422705, F1

Caption: Free intracellular NAD+ pools are regulated predominantly by biosynthetic (green) and consumption (blue) pathways, which synthesize or turn over NAD+ molecules, respectively. In mammalian cells, NAD+synthesis largely depends on the salvage pathway. Thus, the specific targeting of the mammalian salvage pathway through inhibition of NAMPT results in robust depletion of NAD+ abundance in the subcellular compartments tested here because resident consuming mechanisms are left intact. QaPRT, quinolinate phosphoribosyltransferase; NaMN, nicotinic acid mononucleotide; NMNAT, nicotinamide mononucleotide adenylyltransferase; NaAD, nicotinic acid adenine dinucleotide; NR, nicotinamide riboside; NMN, nicotinamide mononucleotide; NRK, nicotinamide riboside kinase; Nam, nicotinamide.
